ATPases Ca2+ transporting
Organism: Homo sapiens
Source: HGNC, mainclass

Members (9):
1. ATP2A1, ATP2A2, ATP2A3, ATP2B1, ATP2B2, ATP2B3, ATP2B4, ATP2C1, ATP2C2